NRN1L (Homo sapiens): relations recorded in Comparative Toxicogenomics Database

NRN1L is affected by 5-aza-2'-deoxycytidine [PMID 23300844]; Silver [PMID 28959546]; benzo[a]pyrene [PMID 27901495]; butanal [PMID 26079696]; cisplatin [PMID 23300844, 27392435]; fonofos [PMID 22847954]; gallic acid [PMID 34408198]; parathion [PMID 22847954]; pentanal [PMID 26079696]; terbufos [PMID 22847954].